3,8-divinyl chlorophyll a (cpd33531) in ModelSEED biochemistry

formula C55H70MgN4O5, charge 0, mass 890.479; SMILES C=CC1=C(C)C2=[N]3->[Mg]45<-[N]6=C(C=c7c(C)c(C=C)c([n]74)=C2)[C@@H](C)[C@H](CCC(=O)OC/C=C(\C)CCC[C@H](C)CCC[C@H](C)CCCC(C)C)C6=C2c4c(c(C)c([n]45)C=C13)C(=O)C2C(=O)OC

Synonyms: 3,8-divinyl chlorophyll a (phytol); Chl a2; chlorophyll a2

MetaCyc CPD-18905

Formed in:
- Chlorophyll a + 2 Oxidized-ferredoxins <=> 3 H+ + 2 Reduced-ferredoxins + 3,8-divinyl chlorophyll a (rxn42317)
- H+ + Phytyl diphosphate + Divinyl chlorophyllide a <=> PPi + 3,8-divinyl chlorophyll a (rxn59798)
Consumed in:
- H2O + 2 Oxidized-ferredoxins + 3,8-divinyl chlorophyll a <=> 2 H+ + 2 Reduced-ferredoxins + 71-hydroxychlorophyll a2 (rxn59484)